# PRDM15 (PR/SET domain 15)

Organism: Homo sapiens
Source: CollecTRI2
Regulator class: DNA-binding transcription factor
Content: signed links from curated resources and from text mining of abstracts (ExTRI2); counts in brackets are statements of an increase or a decrease

Activated targets (3):
- SPRY1 (sprouty RTK signaling antagonist 1): ExTRI2; PMID 28740264
- RSPO1 (R-spondin 1): ExTRI2; PMID 28740264
- FGFR4 (fibroblast growth factor receptor 4): ExTRI2; PMID 37817227
